protein-N(pi)-phosphohistidine--2-O-alpha-mannosyl-D-glycerate phosphotransferase
Rhea reaction RHEA:33307

Enzyme classification: EC 2.7.1.195, protein-N(pi)-phosphohistidine--2-O-alpha-mannosyl-D-glycerate phosphotransferase
Equation: (2R)-2-O-(alpha-D-mannosyl)-glycerate(out) + N(pros)-phospho-L-histidyl-[protein] = (2R)-2-O-(6-phospho-alpha-D-mannosyl)-glycerate(in) + L-histidyl-[protein]
Left side:
- (2R)-2-O-(alpha-D-mannosyl)-glycerate [2-(α-D-mannosyl)-D-glycerate] (outside): CHEBI:57541; formula C9H15O9, charge -1; SMILES O=C([O-])[C@@H](CO)O[C@H]1O[C@H](CO)[C@@H](O)[C@H](O)[C@@H]1O
- N(pros)-phospho-L-histidyl-[protein]: GENERIC:9746; reactive part N(pros)-phospho-L-histidine residue (CHEBI:64837)
Right side:
- (2R)-2-O-(6-phospho-alpha-D-mannosyl)-glycerate [2-O-(6-phospho-α-D-mannosyl)-D-glycerate] (inside): CHEBI:60331; formula C9H14O12P, charge -3; SMILES O=C([O-])[C@@H](CO)O[C@H]1O[C@H](COP(=O)([O-])[O-])[C@@H](O)[C@H](O)[C@@H]1O
- L-histidyl-[protein]: GENERIC:9745; reactive part L-histidine residue (CHEBI:29979)
Reaction SMILES (left to right): O=C([O-])[C@@H](CO)O[C@H]1O[C@H](CO)[C@@H](O)[C@H](O)[C@@H]1O.*N[C@@H](CC1=CN=CN1P(=O)([O-])[O-])C(*)=O>>O=C([O-])[C@@H](CO)O[C@H]1O[C@H](COP(=O)([O-])[O-])[C@@H](O)[C@H](O)[C@@H]1O.*N[C@@H](CC1=CNC=N1)C(*)=O
Status: approved, transport across a membrane, chemically balanced.
Cross-references: EcoCyc RXN0-2522; MetaCyc RXN0-2522; KEGG R11169

Enzymes curated in Swiss-Prot (1 proteins, 1 organisms):
- Escherichia coli (strain K12): mngA, PTS system 2-O-alpha-mannosyl-D-glycerate-specific EIIABC component (P54745; experimental; PMID:14645248)

Literature: PMID:14645248
